A drug group

[Class]
* Neuropsychiatric agent
* DG01478  Dopamine antagonist
* DG01474  Dopamine D2-receptor antagonist
* DG03200  Antipsychotic agent
* DG01905  Phenothiazine antipsychotics
* Metabolizing enzyme substrate
* DG01644  CYP2D6 substrate

The drug group described above: Fluphenazine
KEGG drug group DG00874

[Members]
* D07977  Fluphenazine (INN)
* D00791  Fluphenazine hydrochloride (JAN/USP)  <US>
* D00792  Fluphenazine enanthate (JP19/USP)
* D00793  Fluphenazine decanoate (JAN/USP)  <JP/US>
* D02163  Fluphenazine maleate (JAN)  <JP>

[Comment]
* ATC code: N05AB02
